CDR2L (Homo sapiens): relations recorded in Comparative Toxicogenomics Database

CDR2L is affected by 2-methylcholine [PMID 21179406]; 4-\{[(5,5,8,8-tetramethyl-5,6,7,8-tetrahydronaphthalen-2-yl)carbonyl]amino\}benzoic acid [PMID 16982809]; Arsenic [PMID 32525701]; FR900359 [PMID 37730182]; N-Nitrosopyrrolidine [PMID 32234424]; O-methyleugenol [PMID 32234424]; Rosiglitazone [PMID 16982809]; S-(1,2-dichlorovinyl)-L-cysteine [PMID 35811015]; aflatoxin B1 [PMID 20106945, 22100608, 30157460]; aristolochic acid A [PMID 33212167]; atrazine [PMID 22378314, 25929836]; benzo[a]pyrene [PMID 21569818, 21632981, 26238291, 27901495, 32234424, 32417428]; benzo[e]pyrene [PMID 30157460]; bisphenol A [PMID 31601247]; calcitriol [PMID 16002434]; coumarin [PMID 35688186]; cyclosporin A [PMID 25562108, 27989131]; doxorubicin [PMID 29803840]; leflunomide [PMID 28988120]; lipopolysaccharide [PMID 35811015]; methapyrilene [PMID 30157460]; methylmercury chloride [PMID 28001369]; paracetamol [PMID 29067470, 33387578]; pentanal [PMID 26079696]; quercetin [PMID 21632981].
CDR2L is affected by testosterone [PMID 33359661]; urethane [PMID 28818685]; valproic acid [PMID 29154799].